S-adenosyl-L-methionine biosynthesis in Camellia sinensis (Tea plant) (Thea sinensis)

Class: Amino-acid biosynthesis

Sub-pathway: S-adenosyl-L-methionine from L-methionine
Step 1 of 1: S-adenosylmethionine synthase, gene SAM, UniProt Q9LDQ7, EC 2.5.1.6
  L-methionine + ATP + H2O = S-adenosyl-L-methionine + phosphate + diphosphate [RHEA:21080]
  Cofactors: Mn(2+), Mg(2+), Co(2+), K(+)
  Location: Cytoplasm
  Evidence for the pathway: by similarity
